Events in order:
1. Molecular initiating event: Inhibition, Chitinase [molecular level]
2. Key event: Decrease, Digestion of old cuticle [organ level]
3. Key event: Increase, Premature molting [individual level]
4. Adverse outcome: Increase, Mortality [individual level]

Causal links:
- Inhibition, Chitinase -> Decrease, Digestion of old cuticle (adjacent, evidence moderate, quantitative understanding low)
- Decrease, Digestion of old cuticle -> Increase, Premature molting (adjacent, evidence moderate, quantitative understanding low)
- Increase, Premature molting -> Increase, Mortality (adjacent, evidence moderate, quantitative understanding low)

Name: Chitinase inhibition leading to mortality
Adverse outcome pathway 358, AOP-Wiki
OECD status: Under Development

Regulatory relevance (Increase, Mortality):
The Adverse Outcome is highly significant from a regulatory point of view. It is employed as regulatory endpoint in most studies assessing the toxicity of stressors.